Hedgehog signaling pathway
Organism: Homo sapiens
Source: CPAD, pathway

Members (16):
- ATAD2, CHSY1, CNOT1, CXCL12, CXCR4, DNMT1, GLI1, KRAS, LGALS1, LMNA, MEN1, NFKB1, PTCH1, SOX2, STK11, TUSC3